2-Oxo-glutaric acid + L-Leucine = L-Glutamic acid + 4-Methyl-2-oxo-pentanoic acid ( Valine,Leucine and Isoleucine degradation )
Source: INOH, through Pathway Commons. Organism: Homo sapiens.
Genes (2): BCAT1, BCAT2
Small molecules (4): 2-Oxo-glutaric acid; 4-Methyl-2-oxo-pentanoic acid; L-glutamic acid; L-leucine
Pathway Commons derived these pairs by rule from the database's reactions. Any PMIDs belong to those reactions, and may not test the pair. Where INOH names a whole class, such as kinases, every member is listed, tested or not.

Relations between its molecules:
Each of 2-Oxo-glutaric acid, 4-Methyl-2-oxo-pentanoic acid, L-glutamic acid is consumed under control of BCAT1, BCAT2.
L-leucine is consumed under control of BCAT1, BCAT2 [PMID 6933702, 9165094].
Each of 2-Oxo-glutaric acid, L-leucine is used to produce 4-Methyl-2-oxo-pentanoic acid, L-glutamic acid.
Each of 4-Methyl-2-oxo-pentanoic acid, L-glutamic acid is used to produce 2-Oxo-glutaric acid, L-leucine.
Each of BCAT1, BCAT2 controls production of 2-Oxo-glutaric acid, 4-Methyl-2-oxo-pentanoic acid, L-glutamic acid; L-leucine [PMID 6933702, 9165094].
2-Oxo-glutaric acid reacts with L-leucine.
4-Methyl-2-oxo-pentanoic acid reacts with L-glutamic acid.